Complex: SMC5-6-NSMCE4A complex
Species: Homo sapiens
Database: CORUM
Description: The complex has approx. 800 kDa. The protein complex includes either NSMCE4A or EID3.
Synonyms: NSMCE1-NSMCE2-NSMCE3-NSMCE4A-SMC5-SMC6 complex
Functions: nucleus; DNA repair
Cell line: HeLa nuclear extract
Purification: coimmunoprecipitation; molecular sieving
Reference: PMID 18086888

Subunits (6):
- SMC5 (structural maintenance of chromosomes 5): Structural maintenance of chromosomes protein 5
- NSMCE2 (NSE2 SUMO ligase component of SMC5/6 complex): E3 SUMO-protein ligase NSE2
- NSMCE3 (NSE3 component of SMC5/6 complex): Non-structural maintenance of chromosomes element 3 homolog
- SMC6 (structural maintenance of chromosomes 6): Structural maintenance of chromosomes protein 6
- NSMCE4A (NSE4A component of SMC5/6 complex): Non-structural maintenance of chromosomes element 4 homolog A
- NSMCE1 (NSE1 component of SMC5/6 complex): Non-structural maintenance of chromosomes element 1 homolog
